Pharmacoepigenomics informatics pipeline defines a pathway of novel and known warfarin pharmacogenomics variants
PMC6021929

Text mining of the figure suggests these Homo sapiens genes: PDE3A, RASGRF2, SRR, FSCN1, DLG4, TNIK, RGS2, NSF, VCAN, SBSN, EMCN, ANK3
